Regulon: RAP1 regulon
Species: Saccharomyces cerevisiae S288C
Database: Gene Ontology annotations (SGD)
Regulator gene: S000005160, DNA-binding transcription factor RAP1

Targets (1):
- ATF1 (S000005904), alcohol O-acetyltransferase: target of cis-regulatory region sequence-specific DNA binding, direct assay, PMID 10487921
